Tetrahydrofolate interconversion in Prochlorococcus marinus subsp. pastoris (strain CCMP1986 / NIES-2087 / MED4)

Class: One-carbon metabolism

Member: Bifunctional protein FolD, gene folD (PMM1069), UniProt Q7TU81, EC 1.5.1.5, 3.5.4.9
  (6R)-5,10-methylene-5,6,7,8-tetrahydrofolate + NADP(+) = (6R)-5,10-methenyltetrahydrofolate + NADPH [RHEA:22812]
  (6R)-5,10-methenyltetrahydrofolate + H2O = (6R)-10-formyltetrahydrofolate + H(+) [RHEA:23700]
  Function: Catalyzes the oxidation of 5,10-methylenetetrahydrofolate to 5,10-methenyltetrahydrofolate and then the hydrolysis of 5,10-methenyltetrahydrofolate to 10-formyltetrahydrofolate.
  Evidence for the pathway: by sequence model
Member: Serine hydroxymethyltransferase, gene glyA (PMM0258), UniProt Q7V335, EC 2.1.2.1
  (6R)-5,10-methylene-5,6,7,8-tetrahydrofolate + glycine + H2O = (6S)-5,6,7,8-tetrahydrofolate + L-serine [RHEA:15481]
  Cofactors: pyridoxal 5'-phosphate
  Location: Cytoplasm
  Function: Catalyzes the reversible interconversion of serine and glycine with tetrahydrofolate (THF) serving as the one-carbon carrier. This reaction serves as the major source of one-carbon groups required for the biosynthesis of purines, thymidylate, methionine, and other important biomolecules. Also exhibits THF-independent aldolase activity toward beta-hydroxyamino acids, producing glycine and aldehydes, via a retro-aldol mechanism.
  Evidence for the pathway: by sequence model
